Pathway figure: In wound healing, CTHRC1 can recruit additional M2 macrophages to the wound site to promote skin repair and activate the TGFB and Notch pathways
Paper: CTHRC1, a novel gene with multiple functions in physiology, disease and solid tumors (Review). Ya-Juan Liu, et al. Oncol Lett. 2023 Jun;25(6). PMC10193374, F1
Candidate Homo sapiens genes, from OCR of the figure and alias matching: CTHRC1, NOTCH1, NOTCH4, GSK3A, APC, RAC1, GRB2, RHOA, DPAGT1, ROCK1, ROCK2, HEY1, HEY2, HES1, HES5, SYK, MTOR

Caption: (A) In wound healing, CTHRC1 can recruit additional M2 macrophages to the wound site to promote skin repair and activate the TGF-β and Notch pathways. DPAGT1 can regulate the activation of CTHRC1, and CTHRC1 activates the TGF-β pathway; simultaneously, there is a key negative feedback loop. The increased phosphorylation level of Smad2/3 in the TGF-β downstream signaling pathway stimulates the expression of CTHRC1. However, overexpression of CTHRC1 in turn suppresses Smad2/3 phosphorylation. WNT signaling includes the WNT/β-catenin classical pathway and the β-catenin atypical pathway. (Ba) In the WNT/β-catenin classical pathway, CTHRC1 can activate this pathway and significantly increase β-catenin stability and transcriptional activity. (Bb) In non-classical WNT/PCP signaling, CTHRC1 can promote and stabilize the formation of the CTHRC1-Wnt-FZD/Ror2 complex, thereby selectively activating the WNT/PCP pathway, whose downstream molecules include the GTPase family, such as Rac1, RhoA and JNK. CTHRC1 can enhance RhoA and Rac1 activities, and increase JNK phosphorylation, and DPAGT1 can regulate the activation of CTHRC1 on the Wnt/PCP pathway. (C) Upregulation of CTHRC1 activates Src-FAK signaling, which is associated with cancer progression and metastasis
